Reaction: 3-Hydroxy-2-methyl-butyryl-CoA (MNXM10007) + NAD(+) (MNXM8) = NADH (MNXM10) + 2-methyl-3-oxobutanoyl-CoA (MNXM1104585)
Not balanced or not checked.
Compounds:
- 3-Hydroxy-2-methyl-butyryl-CoA (MNXM10007; seedM:cpd16897)
- NAD(+) (MNXM8; chebi:57540), C21H26N7O14P2, charge -1, SMILES NC(=O)C1=CC=C[N+]([C@@H]2O[C@H](COP(=O)([O-])OP(=O)([O-])OC[C@H]3O[C@@H](N4C=NC5=C4N=CN=C5N)[C@H](O)[C@@H]3O)[C@@H](O)[C@H]2O)=C1
- NADH (MNXM10; chebi:57945), C21H27N7O14P2, charge -2, SMILES NC(=O)C1=CN([C@@H]2O[C@H](COP(=O)([O-])OP(=O)([O-])OC[C@H]3O[C@@H](N4C=NC5=C4N=CN=C5N)[C@H](O)[C@@H]3O)[C@@H](O)[C@H]2O)C=CC1
- 2-methyl-3-oxobutanoyl-CoA (MNXM1104585; chebi:57335), C26H38N7O18P3S, charge -4, SMILES CC(=O)C(C)C(=O)SCCNC(=O)CCNC(=O)[C@H](O)C(C)(C)COP(=O)([O-])OP(=O)([O-])OC[C@H]1O[C@@H](N2C=NC3=C2N=CN=C3N)[C@H](O)[C@@H]1OP(=O)([O-])[O-]

The same reaction in each source database:
- ModelSEED: NAD + 3-Hydroxy-2-methyl-butyryl-CoA = NADH + 2 H+ + 2-Methylacetoacetyl-CoA

Names: 3-hydroxy-2-methylbutyryl-CoA-dehydrogenase; 3H2MBCOAD

Source identifiers: ModelSEED rxn13419
MetaNetX MNXR124968
